Candidate Homo sapiens genes, from OCR of the figure and alias matching: ATM, MDM2, PTEN, BAD

Caption: Apoptotic and antiapoptotic signaling pathways. (a) Death pathways. Death ligands typified by FasL, TNF-α, Apo2L, and Apo3L bind to and activate death receptors (e.g., Fas). This activation can be blocked by the presence of nonfunctioning decoy receptors (DcRs). Receptor trimerization and activation leads to the recruitment of adaptor molecules (such as FADD) that can recruit and activate caspase 8. Activation of caspase 8 can be blocked by inhibitors of apoptosis such as cIAP-1 and cIAP-2, as well as TRAF-1 and TRAF-2. (b) The NF-κB survival pathway. In addition to eliciting a death signal, TNF-α transmits a survival signal. Here, binding to the TNF-R1 receptor leads to the recruitment of adaptors that are capable of indirectly activating IκB kinase 2 (IKK-2), which phosphorylates IκB, leading to ubiquitin-mediated proteolysis of IκB. Loss of IκB allows NF-κB to localize to the nucleus and to induce the expression of antiapoptotic factors such as the IAPs, the TRAFs, and Bfl-1. (c) The PI3K/Akt pathway. Soluble growth and survival factors such as IL-3 and IGFs bind to and activate transmembrane receptor tyrosine kinases. Activation and phosphorylation of the receptors allows the recruitment and activation of PI3K. PI3K phosphorylates phosphatidylinositol 3,4-bisphosphate (PI3,4P2) to generate PIP3. This step is antagonized by the product of the tumor-suppressor gene PTEN, which acts as a lipid phosphatase. PIP3 activates downstream targets, such as the serine-threonine kinase Akt. Akt, in turn, phosphorylates and inactivates a number of substrates including the proapoptotic proteins Bad, caspase 9, and FKHR, and thereby inhibits apoptosis. (d) The p53 pathway. Cellular stresses — particularly DNA damage —are sensed by proteins such as ATM and DNA-PK, which phosphorylate and stabilize p53. p53 induces apoptosis by an as-yet undefined mechanism. The action of p53 is opposed by Mdm2, which binds to and inactivates p53. Mdm2, in turn, is inhibited by p19arf, the product of the INK4A tumor-suppressor gene.
Paper: Apoptosis and cancer drug targeting. William R. Sellers, et al. J Clin Invest. 1999 Dec 15;104(12):1655-1661. PMC409892, F2
Pathway figure: Apoptotic and antiapoptotic signaling pathways
